Cholesta-5,7-dien-3beta-ol benzoate
KEGG compound C14673
Also called: 7-Dehydrocholesterol benzoate

## Properties
* Formula: C34H48O2
* Exact mass: 488.3654
* Mol weight: 488.7437

## Cross-references
* CAS: 1182-06-5
* PubChem: 17395672
* ChEBI: 34633
* NIKKAJI: J104.438I
